sciadonate biosynthesis

Organisms with evidence: Anemone leveillei
Source: PlantCyc 17.0

Identifier: PWY-6598
Pathway class: Polyunsaturated Fatty Acid Biosynthesis
Expected taxonomic range: cellular organisms
References: PMID 17384161, 9755241, 8200132, 10864031

Summary:
Sciadonic acid (5,11,14-eicosatrienoic acid, 20:3Δ5,11,14) is an unusual polyunsaturated fatty acid containing non-methylene-interrupted double bonds, such as a Δ5-ethylenic bond. Sciadonic acid is often found in gymnosperms, in seed oils, leaves, and wood. It is also found in a few angiosperms but exclusively in seed oils. Sciadonic acid was implicated to have pharmaceutical potentials, such as lowering triglyceride and cholesterol levels [PMID 16600818, 1453880], reducing reperfusion injury [PMID 9755241], modifying autoimmune response [PMID 8200132] and having cannabimimetic effect [PMID 10864031]. Anemone leveillei is an angiosperm species. Its seed oil contains a significant amount of sciadonic acid. Two Δ5-desaturases were cloned and characterized from Anemone leveillei [PMID 17384161]. The two desaturases are believed to act on acyl-CoA substrates. Their C20 product, sciadonic acid is incorporated mainly into triacylglycerols in the seed, predominantly at the sn-2 position. A C18 Δ9-elongase activity is supposed to be present for generating the necessary 20:2Δ11,14 intermediate, although no enzyme data is available from Anemone leveillei. Co-expression of the Anemone leveillei Δ5-desaturases with an Isochrysis galbana Δ9-elongase in transgenic Arabidopsis plants resulted in the production of sciadonic acid [PMID 17384161].

Steps:
1. malonyl-CoA + linoleoyl-CoA + H+ => (11Z,14Z)-3-oxoicosadienoyl-CoA + CO2 + coenzyme A (EC 2.3.1.199; RXN-16094)
   no enzyme is linked to this step in the database
2. (11Z,14Z)-3-oxoicosadienoyl-CoA + NADPH + H+ => (3R,11Z,14Z)-3-hydroxyicosadienoyl-CoA + NADP+ (EC 1.1.1.330; RXN-16095)
   no enzyme is linked to this step in the database
3. (3R,11Z,14Z)-3-hydroxyicosadienoyl-CoA => (2E,11Z,14Z)-icosa-2,11,14-trienoyl-CoA + H2O (EC 4.2.1.134; RXN-16096)
   no enzyme is linked to this step in the database
4. (2E,11Z,14Z)-icosa-2,11,14-trienoyl-CoA + NADPH + H+ => (11Z,14Z)-icosadienoyl-CoA + NADP+ (EC 1.3.1.93; RXN-16097)
   no enzyme is linked to this step in the database
5. (11Z,14Z)-icosadienoyl-CoA + dioxygen + a ferrocytochrome b5 + H+ => sciadonoyl-CoA + H2O + a ferricytochrome b5 (EC 1.14.19.37; RXN-11677)
   enzyme: (11Z,14Z)-icosa-11,14-dienoyl-CoA Δ5 desaturase [Anemone leveillei], encoded by AL10. Note: Two Δ5-desaturases were cloned and characterized from Anemone leveillei [17384161]. The two desaturases are believed to act on acyl-CoA substrates. The AL10 only utilized 20:2 and 20:3 polyunsaturated fatty acids as substrates. Expression of AL10 alone in the transgenic Arabidopsis plants did not result in production of sciadonic acid (20:3Δ5,11,14). However, co-expression of AL10 with an Isochrysis galbana Δ9-elongase resulted in the production of sciadonic acid and juniperonic acid (20:4Δ5,11,14,17).
   enzyme: (11Z,14Z)-icosa-11,14-dienoyl-CoA Δ5 desaturase [Anemone leveillei], encoded by AL21; evidence: PMID 17384161. Note: Two Δ5-desaturases were cloned and characterized from Anemone leveillei. The two desaturases are believed to act on acyl-CoA substrates. The AL10 only utilized 20:2 and 20:3 polyunsaturated fatty acids as substrates, whereas the AL21 acted on both saturated and unsaturated fatty acids, including 16:0, 18:0, 18:2, 18:3, 20:2 and 20:3. Expression of AL21 alone in the transgenic Arabidopsis plants resulted in the production of 16:1Δ5, 18:1Δ5, 18:3Δ5,9,12, and 18:4Δ5,9,12,15. Co-expression of AL21 with an Isochrysis galbana Δ9-elongase resulted in the production of sciadonic acid (20:3Δ5,11,14) and juniperonic acid (20:4Δ5,11,14,17).

Genes (2): AL10, AL21
